MNXR118929: enoyl-CoA hydratase

Reaction: (2E, 4E)-undeca-2,4-dienoyl-CoA (MNXM147374) + H2O (WATER) = (3R)-hydroxy, 4-trans-undecenoyl-CoA (MNXM147781)
Mass and charge balanced.
Compounds:
- (2E, 4E)-undeca-2,4-dienoyl-CoA (MNXM147374; metacycM:CPD-15661), C32H48N7O17P3S, charge -4, SMILES CCCCCC/C=C/C=C/C(=O)SCCNC(=O)CCNC(=O)[C@H](O)C(C)(C)COP(=O)([O-])OP(=O)([O-])OC[C@H]1O[C@@H](N2C=NC3=C2N=CN=C3N)[C@H](O)[C@@H]1OP(=O)([O-])[O-]
- H2O (WATER; mnx:WATER), H2O, charge 0, SMILES [H]O[H]
- (3R)-hydroxy, 4-trans-undecenoyl-CoA (MNXM147781; metacycM:CPD-15662), C32H50N7O18P3S, charge -4, SMILES CCCCCC/C=C/[C@@H](O)CC(=O)SCCNC(=O)CCNC(=O)[C@H](O)C(C)(C)COP(=O)([O-])OP(=O)([O-])OC[C@H]1O[C@@H](N2C=NC3=C2N=CN=C3N)[C@H](O)[C@@H]1OP(=O)([O-])[O-]
EC numbers: 4.2.1.119 (enoyl-CoA hydratase 2)

The same reaction in each source database:
- MetaCyc RXN-14791 (enoyl-CoA hydratase): (3R)-hydroxy, 4-trans-undecenoyl-CoA <= (2E, 4E)-undeca-2,4-dienoyl-CoA + H2O
- ModelSEED rxn42114 (enoyl-CoA hydratase): (3R)-hydroxy, 4-trans-undecenoyl-CoA = H2O + 2-trans, 4-trans-undecadienoyl-CoA
